A biochemical reaction

[Equation]
[Hydroxymethylglutaryl-CoA reductase (NADPH)] phosphate + H2O <=> [Hydroxymethylglutaryl-CoA reductase (NADPH)] + Orthophosphate

[Compounds]
* H2O (C00001, H2O)
* Orthophosphate (C00009, H3PO4)
* [Hydroxymethylglutaryl-CoA reductase (NADPH)] (C04632, C4H6N2O3R2)
* [Hydroxymethylglutaryl-CoA reductase (NADPH)] phosphate (C04768, C4H7N2O6PR2)

[Substrate-product pairs]
* [Hydroxymethylglutaryl-CoA reductase (NADPH)] / [Hydroxymethylglutaryl-CoA reductase (NADPH)] phosphate (RC00017)

This reaction is [hydroxymethylglutaryl-CoA reductase (NADPH)]-phosphate phosphohydrolase.
KEGG reaction R04542

[Enzymes]
* [hydroxymethylglutaryl-CoA reductase (NADPH)]-phosphatase (EC 3.1.3.47)
